Relations of Homo sapiens KLF11 in Comparative Toxicogenomics Database, through Pathway Commons
Gene-to-gene relations here were derived automatically, often by joining two papers through a shared chemical. They need not mean that one gene acts on the other.

KLF11 has its expression controlled by AHR; INS [PMID 28628672]; NOG [PMID 27188386]; PPARA [PMID 19710929]; TGFB1 [PMID 30165855].
KLF11 has its state changed by AQP7 [PMID 11972053, 32406909]; AQP9 [PMID 11972053, 19341753, 32406909]; AS3MT [PMID 28537708, 32406909]; CTSL [PMID 23968587, 32406909]; GSTO1 [PMID 16930657, 32406909]; PNP [PMID 12928150, 19248796, 32406909]; SLCO1B1 [PMID 16479312, 32406909].
KLF11 is affected by 17beta-estradiol [PMID 30165855]; 2,2',5,5'-tetrachlorobiphenyl [PMID 36804509]; 2,3,7,8-tetrachlorodibenzodioxine [PMID 29704546]; 2-methylcholine [PMID 21179406]; 2-naphthylamine [PMID 18247414]; 3-isobutyl-1-methyl-7H-xanthine [PMID 28628672]; 4,4'-sulfonyldiphenol [PMID 28628672]; Arsenic Trioxide [PMID 15761015]; CGP 52608 [PMID 28238834]; CH-223191 [PMID 29704546]; Delta(9)-tetrahydrocannabinol [PMID 29691375]; Lactic Acid [PMID 30851411]; N(alpha)-methyl-L-tryptophan [PMID 31054353]; Nicotine [PMID 18247414]; Resveratrol [PMID 18089832]; Vanadium [PMID 19000753]; Zinc deficiency [PMID 18593933]; aflatoxin B1 [PMID 20106945, 30157460]; arsenite(3-) [PMID 32406909]; benzo[a]pyrene [PMID 18247414, 27901495]; calcitriol [PMID 16002434]; cisplatin [PMID 27392435]; copper(II) sulfate [PMID 19549813]; cyclosporin A [PMID 20106945, 25562108]; dexamethasone [PMID 28628672].
KLF11 is affected by dioxygen [PMID 27103661]; dorsomorphin [PMID 27188386]; doxorubicin [PMID 29803840]; fenofibrate [PMID 25572481]; geraniol [PMID 27683099]; indometacin [PMID 28628672]; leflunomide [PMID 28988120]; menadione [PMID 20044591]; mercury dibromide [PMID 26272509, 27188386]; nickel sulfate [PMID 22714537]; paracetamol [PMID 29067470]; perfluorononanoic acid [PMID 32588087]; perfluorooctane-1-sulfonic acid [PMID 32588087, 36864359]; perfluorooctanoic acid [PMID 32588087]; phenobarbital [PMID 19159669, 23091169]; phenylmercury acetate [PMID 26272509, 27188386]; pirinixic acid [PMID 19710929]; potassium chromate [PMID 22714537]; propionic acid [PMID 31526819]; silicon dioxide [PMID 25895662]; sunitinib [PMID 31533062]; testosterone [PMID 33359661]; tunicamycin [PMID 29453283]; urethane [PMID 28818685]; valproic acid [PMID 15901671, 23179753, 26272509, 27188386, 28001369, 29154799].
KLF11 is affected by vorinostat [PMID 27188386]; zoledronic acid [PMID 20977926, 24714768].
KLF11 is in a complex with G3BP1; RORA.